Reaction: glycine + Aromatic oxo acid = glyoxylate + Aromatic amino acid
Not balanced or not checked.
Compounds:
- glycine (MNXM29; chebi:57305), C2H5NO2, charge 0, SMILES [NH3+]CC(=O)[O-]
- Aromatic oxo acid (MNXM730325; seedM:cpd00716), C3H2O3*, charge -1, SMILES [*]CC(=O)C(=O)[O-]
- glyoxylate (MNXM69; chebi:36655), C2HO3, charge -1, SMILES O=CC(=O)[O-]
- Aromatic amino acid (MNXM735840; keggC:C01021), C3H6NO2*, charge 0, SMILES [*]C[C@H](N)C(=O)O

The same reaction in each source database:
- ModelSEED: Glyoxalate + Aromatic amino acid = Glycine + Aromatic oxo acid

Names: Aromatic-amino-acid:glyoxylate aminotransferase; R03121; aromatic-amino-acid--glyoxylate transaminase
EC numbers: 2.6.1.60 (aromatic-amino-acid--glyoxylate transaminase)
Source identifiers: ModelSEED rxn02237
MetaNetX MNXR148021
